Decrease, Glycolysis leads to Oxidative phosphorylation, decreased
Key event relationship 1668, AOP-Wiki
Upstream event: Decrease, Glycolysis
Downstream event: Oxidative phosphorylation, decreased

Part of:
- Reduction in photophosphorylation leading to growth inhibition in aquatic plants (AOP 245)